Ozone (part 16 of 46)
Homo sapiens, Comparative Toxicogenomics Database, MeSH D010126

- [Volatile Organic Compounds co-treated with Ozone] results in decreased expression of GPR161 mRNA (PMID 32699268)
- [Air Pollutants results in increased abundance of Ozone] which affects the expression of GPR183 mRNA (PMID 35430440)
- [Air Pollutants results in increased abundance of Ozone] which affects the expression of GPR34 mRNA (PMID 35430440)
- [Ozone results in increased abundance of Soot metabolite] which results in increased expression of GPR37 mRNA (PMID 28410501)
- [Air Pollutants results in increased abundance of Ozone] which affects the expression of GPR52 mRNA (PMID 35430440)
- [Air Pollutants results in increased abundance of Ozone] which affects the expression of GPR65 mRNA (PMID 35430440)
- [Air Pollutants results in increased abundance of Ozone] which results in increased expression of GPR84 mRNA (PMID 26035830)
- [Acrolein co-treated with methacrylaldehyde co-treated with alpha-pinene co-treated with Ozone] results in increased oxidation of GPS1 mRNA (PMID 32699268)
- [Air Pollutants results in increased abundance of [Acrolein co-treated with methacrylaldehyde co-treated with alpha-pinene co-treated with Ozone]] which results in increased oxidation of GPS1 mRNA (PMID 32699268)
- [Volatile Organic Compounds co-treated with Ozone] results in increased oxidation of GPS1 mRNA (PMID 32699268)
- [Air Pollutants results in increased abundance of Ozone] which affects the expression of GPS2 mRNA (PMID 35430440)
- [Acrolein co-treated with methacrylaldehyde co-treated with Ozone] results in increased oxidation of GPX1 mRNA (PMID 32845096)
- [Air Pollutants results in increased abundance of Ozone] which results in increased expression of GPX3 mRNA (PMID 22196529)
- [Air Pollutants results in increased abundance of Ozone] which affects the expression of GRAMD1A mRNA (PMID 35430440)
- [Acrolein co-treated with methacrylaldehyde co-treated with alpha-pinene co-treated with Ozone] results in decreased expression of GRAMD1B mRNA (PMID 32699268)
- [Air Pollutants results in increased abundance of [Acrolein co-treated with methacrylaldehyde co-treated with alpha-pinene co-treated with Ozone]] which results in decreased expression of GRAMD1B mRNA (PMID 32699268)
- [Volatile Organic Compounds co-treated with Ozone] results in decreased expression of GRAMD1B mRNA (PMID 32699268)
- [Acrolein co-treated with methacrylaldehyde co-treated with alpha-pinene co-treated with Ozone] results in increased oxidation of GRAMD2B mRNA (PMID 32699268)
- [Air Pollutants results in increased abundance of [Acrolein co-treated with methacrylaldehyde co-treated with alpha-pinene co-treated with Ozone]] which results in increased oxidation of GRAMD2B mRNA (PMID 32699268)
- [Volatile Organic Compounds co-treated with Ozone] results in increased oxidation of GRAMD2B mRNA (PMID 32699268)
- [Acrolein co-treated with methacrylaldehyde co-treated with alpha-pinene co-treated with Ozone] results in decreased expression of GRB10 mRNA (PMID 32699268)
- [Air Pollutants results in increased abundance of [Acrolein co-treated with methacrylaldehyde co-treated with alpha-pinene co-treated with Ozone]] which results in decreased expression of GRB10 mRNA (PMID 32699268)
- [Volatile Organic Compounds co-treated with Ozone] results in decreased expression of GRB10 mRNA (PMID 32699268)
- [Air Pollutants results in increased abundance of Ozone] which affects the expression of GRB2 mRNA (PMID 35430440)
- [Oxygen co-treated with Ozone co-treated with Cannabidiol] results in decreased expression of GRB2 mRNA (PMID 32992648)
- [Oxygen co-treated with Ozone] results in decreased expression of GRB2 mRNA (PMID 32992648)
- [Acrolein co-treated with methacrylaldehyde co-treated with alpha-pinene co-treated with Ozone] results in increased expression of GRB7 mRNA (PMID 32699268)
- [Air Pollutants results in increased abundance of [Acrolein co-treated with methacrylaldehyde co-treated with alpha-pinene co-treated with Ozone]] which results in increased expression of GRB7 mRNA (PMID 32699268)
- [Volatile Organic Compounds co-treated with Ozone] results in increased expression of GRB7 mRNA (PMID 32699268)
- [Air Pollutants results in increased abundance of Ozone] which affects the expression of GRHL1 mRNA (PMID 35430440)
- [Air Pollutants results in increased abundance of Ozone] which affects the expression of GRIN3B mRNA (PMID 35430440)
- [Air Pollutants results in increased abundance of Ozone] which affects the expression of GRIPAP1 mRNA (PMID 35430440)
- [Air Pollutants results in increased abundance of Ozone] which affects the expression of GRK2 mRNA (PMID 35430440)
- [Acrolein co-treated with methacrylaldehyde co-treated with alpha-pinene co-treated with Ozone] results in increased oxidation of GRK6 mRNA (PMID 32699268)
- [Acrolein co-treated with methacrylaldehyde co-treated with Ozone] results in increased oxidation of GRK6 mRNA (PMID 32845096)
- [Air Pollutants results in increased abundance of [Acrolein co-treated with methacrylaldehyde co-treated with alpha-pinene co-treated with Ozone]] which results in increased oxidation of GRK6 mRNA (PMID 32699268)
- [Air Pollutants results in increased abundance of Ozone] which affects the expression of GRK6 mRNA (PMID 35430440)
- [Volatile Organic Compounds co-treated with Ozone] results in increased oxidation of GRK6 mRNA (PMID 32699268)
- [Acrolein co-treated with methacrylaldehyde co-treated with alpha-pinene co-treated with Ozone] results in increased oxidation of GRN mRNA (PMID 32699268)
- [Acrolein co-treated with methacrylaldehyde co-treated with Ozone] results in increased oxidation of GRN mRNA (PMID 32845096)
- [Air Pollutants results in increased abundance of [Acrolein co-treated with methacrylaldehyde co-treated with alpha-pinene co-treated with Ozone]] which results in increased oxidation of GRN mRNA (PMID 32699268)
- [Air Pollutants results in increased abundance of Ozone] which affects the expression of GRN mRNA (PMID 35430440)
- [Volatile Organic Compounds co-treated with Ozone] results in increased oxidation of GRN mRNA (PMID 32699268)
- [Air Pollutants results in increased abundance of Ozone] which affects the expression of GRPEL1 mRNA (PMID 35430440)
- [Acrolein co-treated with methacrylaldehyde co-treated with alpha-pinene co-treated with Ozone] results in increased expression of GSE1 mRNA (PMID 32699268)
- [Air Pollutants results in increased abundance of [Acrolein co-treated with methacrylaldehyde co-treated with alpha-pinene co-treated with Ozone]] which results in increased expression of GSE1 mRNA (PMID 32699268)
- [Volatile Organic Compounds co-treated with Ozone] results in increased expression of GSE1 mRNA (PMID 32699268)
- [Air Pollutants results in increased abundance of Ozone] which affects the expression of GSK3B mRNA (PMID 35430440)
- [Air Pollutants results in increased abundance of Ozone] which affects the expression of GSKIP mRNA (PMID 35430440)
- [[Ozone results in increased oxidation of dimethylselenide] which results in decreased expression of GSN-AS1 mRNA] which results in decreased expression of GSN mRNA (PMID 33656867)
- [Ozone results in increased oxidation of dimethylselenide] which results in decreased expression of GSN-AS1 mRNA (PMID 33656867)
- GSTM1 gene polymorphism affects the susceptibility to Ozone (PMID 22732554)
- GSTM1 gene polymorphism promotes the reaction [NQO1 gene SNP results in increased susceptibility to Ozone] (PMID 17652311)
- GSTM1 gene SNP affects the reaction [MS4A2 gene SNP affects the susceptibility to Ozone] (PMID 18269668)
- GSTM1 gene SNP affects the reaction [TNF gene SNP affects the susceptibility to Ozone] (PMID 16456144)
- GSTM1 gene SNP results in increased susceptibility to Ozone (PMID 16870661)
- GSTM1 inhibits the reaction [[Air Pollutants results in increased abundance of Ozone] which results in increased degradation of and results in decreased expression of IKBKB protein] (PMID 21621609)
- GSTM1 protein affects the susceptibility to Ozone (PMID 11371413)
- [Air Pollutants results in increased abundance of Ozone] which results in increased expression of GSTM4 mRNA (PMID 22196529)
- GSTP1 gene polymorphism affects the susceptibility to Ozone (PMID 22732554)
- GSTP1 gene SNP affects the reaction [MS4A2 gene SNP affects the susceptibility to Ozone] (PMID 18269668)
- GSTP1 gene SNP affects the reaction [TNF gene SNP affects the susceptibility to Ozone] (PMID 16456144)
- GSTP1 gene SNP promotes the reaction [HMOX1 gene SNP results in increased susceptibility to Ozone] (PMID 18524839)
- GSTP1 gene SNP results in increased susceptibility to Ozone (PMID 16870661, 17652311, 18524839)
- GSTT1 gene polymorphism affects the susceptibility to Ozone (PMID 22732554)
- [Air Pollutants results in increased abundance of Ozone] which affects the expression of GSTZ1 mRNA (PMID 35430440)
- [Air Pollutants results in increased abundance of Ozone] which affects the expression of GTF2A2 mRNA (PMID 35430440)
- [Acrolein co-treated with methacrylaldehyde co-treated with alpha-pinene co-treated with Ozone] results in increased oxidation of GTF2F1 mRNA (PMID 32699268)
- [Air Pollutants results in increased abundance of [Acrolein co-treated with methacrylaldehyde co-treated with alpha-pinene co-treated with Ozone]] which results in increased oxidation of GTF2F1 mRNA (PMID 32699268)
- [Air Pollutants results in increased abundance of Ozone] which affects the expression of GTF2F1 mRNA (PMID 35430440)
- [Volatile Organic Compounds co-treated with Ozone] results in increased oxidation of GTF2F1 mRNA (PMID 32699268)
- [Air Pollutants results in increased abundance of Ozone] which affects the expression of GTF2H1 mRNA (PMID 35430440)
- [Acrolein co-treated with methacrylaldehyde co-treated with alpha-pinene co-treated with Ozone] results in decreased expression of GTF2H3 mRNA (PMID 32699268)
- [Air Pollutants results in increased abundance of [Acrolein co-treated with methacrylaldehyde co-treated with alpha-pinene co-treated with Ozone]] which results in decreased expression of GTF2H3 mRNA (PMID 32699268)
- [Volatile Organic Compounds co-treated with Ozone] results in decreased expression of GTF2H3 mRNA (PMID 32699268)
- [Air Pollutants results in increased abundance of Ozone] which affects the expression of GTF2H5 mRNA (PMID 35430440)
- [Air Pollutants results in increased abundance of Ozone] which affects the expression of GTF3A mRNA (PMID 35430440)
- [Acrolein co-treated with methacrylaldehyde co-treated with alpha-pinene co-treated with Ozone] results in decreased expression of GTF3C2 mRNA (PMID 32699268)
- [Air Pollutants results in increased abundance of [Acrolein co-treated with methacrylaldehyde co-treated with alpha-pinene co-treated with Ozone]] which results in decreased expression of GTF3C2 mRNA (PMID 32699268)
- [Volatile Organic Compounds co-treated with Ozone] results in decreased expression of GTF3C2 mRNA (PMID 32699268)
- [Air Pollutants results in increased abundance of Ozone] which affects the expression of GTF3C3 mRNA (PMID 35430440)
- [Air Pollutants results in increased abundance of Ozone] which affects the expression of GTPBP1 mRNA (PMID 35430440)
- [Acrolein co-treated with methacrylaldehyde co-treated with alpha-pinene co-treated with Ozone] results in increased oxidation of GTPBP10 mRNA (PMID 32699268)
- [Air Pollutants results in increased abundance of [Acrolein co-treated with methacrylaldehyde co-treated with alpha-pinene co-treated with Ozone]] which results in increased oxidation of GTPBP10 mRNA (PMID 32699268)
- [Volatile Organic Compounds co-treated with Ozone] results in increased oxidation of GTPBP10 mRNA (PMID 32699268)
- [Acrolein co-treated with methacrylaldehyde co-treated with alpha-pinene co-treated with Ozone] results in increased expression of and results in increased oxidation of GTPBP2 mRNA (PMID 32699268)
- [Air Pollutants results in increased abundance of [Acrolein co-treated with methacrylaldehyde co-treated with alpha-pinene co-treated with Ozone]] which results in increased expression of and results in increased oxidation of GTPBP2 mRNA (PMID 32699268)
- [Volatile Organic Compounds co-treated with Ozone] results in increased expression of and results in increased oxidation of GTPBP2 mRNA (PMID 32699268)
- [Air Pollutants results in increased abundance of Ozone] which affects the expression of GTPBP6 mRNA (PMID 35430440)
- [Air Pollutants results in increased abundance of Ozone] which affects the expression of GTSE1 mRNA (PMID 35430440)
- [Acrolein co-treated with methacrylaldehyde co-treated with alpha-pinene co-treated with Ozone] results in increased expression of and results in increased oxidation of GUCD1 mRNA (PMID 32699268)
- [Air Pollutants results in increased abundance of [Acrolein co-treated with methacrylaldehyde co-treated with alpha-pinene co-treated with Ozone]] which results in increased expression of and results in increased oxidation of GUCD1 mRNA (PMID 32699268)
- [Volatile Organic Compounds co-treated with Ozone] results in increased expression of and results in increased oxidation of GUCD1 mRNA (PMID 32699268)
- [Acrolein co-treated with methacrylaldehyde co-treated with alpha-pinene co-treated with Ozone] results in decreased expression of GUF1 mRNA (PMID 32699268)
- [Air Pollutants results in increased abundance of [Acrolein co-treated with methacrylaldehyde co-treated with alpha-pinene co-treated with Ozone]] which results in decreased expression of GUF1 mRNA (PMID 32699268)
- [Volatile Organic Compounds co-treated with Ozone] results in decreased expression of GUF1 mRNA (PMID 32699268)
- [Acrolein co-treated with methacrylaldehyde co-treated with alpha-pinene co-treated with Ozone] results in increased oxidation of GUK1 mRNA (PMID 32699268)
- [Air Pollutants results in increased abundance of [Acrolein co-treated with methacrylaldehyde co-treated with alpha-pinene co-treated with Ozone]] which results in increased oxidation of GUK1 mRNA (PMID 32699268)
- [Air Pollutants results in increased abundance of Ozone] which affects the expression of GUK1 mRNA (PMID 35430440)
- [Volatile Organic Compounds co-treated with Ozone] results in increased oxidation of GUK1 mRNA (PMID 32699268)
- [Acrolein co-treated with methacrylaldehyde co-treated with alpha-pinene co-treated with Ozone] results in increased expression of and results in increased oxidation of GUSB mRNA (PMID 32699268)
- [Acrolein co-treated with methacrylaldehyde co-treated with Ozone] results in increased oxidation of GUSB mRNA (PMID 32845096)
- [Air Pollutants results in increased abundance of [Acrolein co-treated with methacrylaldehyde co-treated with alpha-pinene co-treated with Ozone]] which results in increased expression of and results in increased oxidation of GUSB mRNA (PMID 32699268)
- [Air Pollutants results in increased abundance of Ozone] which affects the expression of GUSB mRNA (PMID 35430440)
- [Volatile Organic Compounds co-treated with Ozone] results in increased expression of and results in increased oxidation of GUSB mRNA (PMID 32699268)
- [Acrolein co-treated with methacrylaldehyde co-treated with alpha-pinene co-treated with Ozone] results in increased oxidation of GYS1 mRNA (PMID 32699268)
- [Air Pollutants results in increased abundance of [Acrolein co-treated with methacrylaldehyde co-treated with alpha-pinene co-treated with Ozone]] which results in increased oxidation of GYS1 mRNA (PMID 32699268)
- [Volatile Organic Compounds co-treated with Ozone] results in increased oxidation of GYS1 mRNA (PMID 32699268)
- [Air Pollutants results in increased abundance of Ozone] which affects the expression of GZF1 mRNA (PMID 35430440)
- [Acrolein co-treated with methacrylaldehyde co-treated with alpha-pinene co-treated with Ozone] results in increased expression of H1-3 mRNA (PMID 32699268)
- [Air Pollutants results in increased abundance of [Acrolein co-treated with methacrylaldehyde co-treated with alpha-pinene co-treated with Ozone]] which results in increased expression of H1-3 mRNA (PMID 32699268)
- [Volatile Organic Compounds co-treated with Ozone] results in increased expression of H1-3 mRNA (PMID 32699268)
- [Acrolein co-treated with methacrylaldehyde co-treated with alpha-pinene co-treated with Ozone] results in increased expression of H2AC6 mRNA (PMID 32699268)
- [Air Pollutants results in increased abundance of [Acrolein co-treated with methacrylaldehyde co-treated with alpha-pinene co-treated with Ozone]] which results in increased expression of H2AC6 mRNA (PMID 32699268)
- [Volatile Organic Compounds co-treated with Ozone] results in increased expression of H2AC6 mRNA (PMID 32699268)
- [Acrolein co-treated with methacrylaldehyde co-treated with alpha-pinene co-treated with Ozone] results in increased expression of H2BC11 mRNA (PMID 32699268)
- [Air Pollutants results in increased abundance of [Acrolein co-treated with methacrylaldehyde co-treated with alpha-pinene co-treated with Ozone]] which results in increased expression of H2BC11 mRNA (PMID 32699268)
- [Volatile Organic Compounds co-treated with Ozone] results in increased expression of H2BC11 mRNA (PMID 32699268)
- [Air Pollutants results in increased abundance of Ozone] which affects the expression of H2BC21 mRNA (PMID 35430440)
- [Acrolein co-treated with methacrylaldehyde co-treated with alpha-pinene co-treated with Ozone] results in increased oxidation of H3-3B mRNA (PMID 32699268)
- [Air Pollutants results in increased abundance of [Acrolein co-treated with methacrylaldehyde co-treated with alpha-pinene co-treated with Ozone]] which results in increased oxidation of H3-3B mRNA (PMID 32699268)
- [Volatile Organic Compounds co-treated with Ozone] results in increased oxidation of H3-3B mRNA (PMID 32699268)
- [Acrolein co-treated with methacrylaldehyde co-treated with alpha-pinene co-treated with Ozone] results in increased expression of H3C11 mRNA (PMID 32699268)
- [Air Pollutants results in increased abundance of [Acrolein co-treated with methacrylaldehyde co-treated with alpha-pinene co-treated with Ozone]] which results in increased expression of H3C11 mRNA (PMID 32699268)
- [Volatile Organic Compounds co-treated with Ozone] results in increased expression of H3C11 mRNA (PMID 32699268)
- [Acrolein co-treated with methacrylaldehyde co-treated with alpha-pinene co-treated with Ozone] results in increased expression of H3C4 mRNA (PMID 32699268)
- [Air Pollutants results in increased abundance of [Acrolein co-treated with methacrylaldehyde co-treated with alpha-pinene co-treated with Ozone]] which results in increased expression of H3C4 mRNA (PMID 32699268)
- [Volatile Organic Compounds co-treated with Ozone] results in increased expression of H3C4 mRNA (PMID 32699268)
- [Air Pollutants results in increased abundance of Ozone] which affects the expression of H3F3A mRNA (PMID 35430440)
- [Air Pollutants results in increased abundance of Ozone] which affects the expression of H3F3B mRNA (PMID 35430440)
- [Air Pollutants results in increased abundance of Ozone] which affects the expression of H4C16 mRNA (PMID 35430440)
- [Acrolein co-treated with methacrylaldehyde co-treated with alpha-pinene co-treated with Ozone] results in increased expression of H4C9 mRNA (PMID 32699268)
- [Air Pollutants results in increased abundance of [Acrolein co-treated with methacrylaldehyde co-treated with alpha-pinene co-treated with Ozone]] which results in increased expression of H4C9 mRNA (PMID 32699268)
- [Volatile Organic Compounds co-treated with Ozone] results in increased expression of H4C9 mRNA (PMID 32699268)
- [Acrolein co-treated with methacrylaldehyde co-treated with alpha-pinene co-treated with Ozone] results in increased oxidation of HACD3 mRNA (PMID 32699268)
- [Air Pollutants results in increased abundance of [Acrolein co-treated with methacrylaldehyde co-treated with alpha-pinene co-treated with Ozone]] which results in increased oxidation of HACD3 mRNA (PMID 32699268)
- [Volatile Organic Compounds co-treated with Ozone] results in increased oxidation of HACD3 mRNA (PMID 32699268)
- [Acrolein co-treated with methacrylaldehyde co-treated with alpha-pinene co-treated with Ozone] results in increased oxidation of HACL2 mRNA (PMID 32699268)
- [Air Pollutants results in increased abundance of [Acrolein co-treated with methacrylaldehyde co-treated with alpha-pinene co-treated with Ozone]] which results in increased oxidation of HACL2 mRNA (PMID 32699268)
- [Volatile Organic Compounds co-treated with Ozone] results in increased oxidation of HACL2 mRNA (PMID 32699268)
- [Acrolein co-treated with methacrylaldehyde co-treated with alpha-pinene co-treated with Ozone] results in increased oxidation of HADHA mRNA (PMID 32699268)
- [Air Pollutants results in increased abundance of [Acrolein co-treated with methacrylaldehyde co-treated with alpha-pinene co-treated with Ozone]] which results in increased oxidation of HADHA mRNA (PMID 32699268)
- [Air Pollutants results in increased abundance of Ozone] which affects the expression of HADHA mRNA (PMID 35430440)
- [Volatile Organic Compounds co-treated with Ozone] results in increased oxidation of HADHA mRNA (PMID 32699268)
- [Ozone results in increased abundance of Soot metabolite] which results in decreased expression of HAMP mRNA (PMID 28410501)
- [Acrolein co-treated with methacrylaldehyde co-treated with alpha-pinene co-treated with Ozone] results in decreased expression of HAPSTR1 mRNA (PMID 32699268)
- [Air Pollutants results in increased abundance of [Acrolein co-treated with methacrylaldehyde co-treated with alpha-pinene co-treated with Ozone]] which results in decreased expression of HAPSTR1 mRNA (PMID 32699268)
- [Volatile Organic Compounds co-treated with Ozone] results in decreased expression of HAPSTR1 mRNA (PMID 32699268)
- [Acrolein co-treated with methacrylaldehyde co-treated with alpha-pinene co-treated with Ozone] results in decreased expression of HARS1 mRNA (PMID 32699268)
- [Air Pollutants results in increased abundance of [Acrolein co-treated with methacrylaldehyde co-treated with alpha-pinene co-treated with Ozone]] which results in decreased expression of HARS1 mRNA (PMID 32699268)
- [Volatile Organic Compounds co-treated with Ozone] results in decreased expression of HARS1 mRNA (PMID 32699268)
- [Acrolein co-treated with methacrylaldehyde co-treated with alpha-pinene co-treated with Ozone] results in increased oxidation of HARS2 mRNA (PMID 32699268)
- [Air Pollutants results in increased abundance of [Acrolein co-treated with methacrylaldehyde co-treated with alpha-pinene co-treated with Ozone]] which results in increased oxidation of HARS2 mRNA (PMID 32699268)
- [Volatile Organic Compounds co-treated with Ozone] results in increased oxidation of HARS2 mRNA (PMID 32699268)
- [Acrolein co-treated with methacrylaldehyde co-treated with alpha-pinene co-treated with Ozone] results in increased oxidation of HAUS1 mRNA (PMID 32699268)
- [Air Pollutants results in increased abundance of [Acrolein co-treated with methacrylaldehyde co-treated with alpha-pinene co-treated with Ozone]] which results in increased oxidation of HAUS1 mRNA (PMID 32699268)
- [Volatile Organic Compounds co-treated with Ozone] results in increased oxidation of HAUS1 mRNA (PMID 32699268)
- [Acrolein co-treated with methacrylaldehyde co-treated with alpha-pinene co-treated with Ozone] results in decreased expression of HAUS2 mRNA (PMID 32699268)
- [Air Pollutants results in increased abundance of [Acrolein co-treated with methacrylaldehyde co-treated with alpha-pinene co-treated with Ozone]] which results in decreased expression of HAUS2 mRNA (PMID 32699268)
- [Volatile Organic Compounds co-treated with Ozone] results in decreased expression of HAUS2 mRNA (PMID 32699268)
- [Air Pollutants results in increased abundance of Ozone] which affects the expression of HAVCR1 mRNA (PMID 35430440)
- [Air Pollutants results in increased abundance of Ozone] which affects the expression of HBB mRNA (PMID 35430440)
- [Air Pollutants results in increased abundance of Ozone] which affects the expression of HBD mRNA (PMID 35430440)
- [Acrolein co-treated with methacrylaldehyde co-treated with alpha-pinene co-treated with Ozone] results in decreased expression of HBEGF mRNA (PMID 32699268)
- [Air Pollutants results in increased abundance of [Acrolein co-treated with methacrylaldehyde co-treated with alpha-pinene co-treated with Ozone]] which results in decreased expression of HBEGF mRNA (PMID 32699268)
- [Volatile Organic Compounds co-treated with Ozone] results in decreased expression of HBEGF mRNA (PMID 32699268)
- [Acrolein co-treated with methacrylaldehyde co-treated with alpha-pinene co-treated with Ozone] results in increased oxidation of HBS1L mRNA (PMID 32699268)
- [Air Pollutants results in increased abundance of [Acrolein co-treated with methacrylaldehyde co-treated with alpha-pinene co-treated with Ozone]] which results in increased oxidation of HBS1L mRNA (PMID 32699268)
- [Volatile Organic Compounds co-treated with Ozone] results in increased oxidation of HBS1L mRNA (PMID 32699268)
- [Air Pollutants results in increased abundance of Ozone] which affects the expression of HCLS1 mRNA (PMID 35430440)
- [Air Pollutants results in increased abundance of Ozone] which affects the expression of HDAC10 mRNA (PMID 35430440)
- [Air Pollutants results in increased abundance of Ozone] which affects the expression of HDAC3 mRNA (PMID 35430440)
- [Air Pollutants results in increased abundance of Ozone] which affects the expression of HDAC4 mRNA (PMID 35430440)
- [Acrolein co-treated with methacrylaldehyde co-treated with alpha-pinene co-treated with Ozone] results in decreased expression of HDAC5 mRNA (PMID 32699268)
- [Air Pollutants results in increased abundance of [Acrolein co-treated with methacrylaldehyde co-treated with alpha-pinene co-treated with Ozone]] which results in decreased expression of HDAC5 mRNA (PMID 32699268)
- [Air Pollutants results in increased abundance of Ozone] which affects the expression of HDAC5 mRNA (PMID 35430440)
- [Volatile Organic Compounds co-treated with Ozone] results in decreased expression of HDAC5 mRNA (PMID 32699268)
- [Acrolein co-treated with methacrylaldehyde co-treated with alpha-pinene co-treated with Ozone] results in increased expression of and results in increased oxidation of HDAC6 mRNA (PMID 32699268)
- [Air Pollutants results in increased abundance of [Acrolein co-treated with methacrylaldehyde co-treated with alpha-pinene co-treated with Ozone]] which results in increased expression of and results in increased oxidation of HDAC6 mRNA (PMID 32699268)
- [Volatile Organic Compounds co-treated with Ozone] results in increased expression of and results in increased oxidation of HDAC6 mRNA (PMID 32699268)
- [Acrolein co-treated with methacrylaldehyde co-treated with alpha-pinene co-treated with Ozone] results in increased oxidation of HDAC7 mRNA (PMID 32699268)
- [Air Pollutants results in increased abundance of [Acrolein co-treated with methacrylaldehyde co-treated with alpha-pinene co-treated with Ozone]] which results in increased oxidation of HDAC7 mRNA (PMID 32699268)
- [Air Pollutants results in increased abundance of Ozone] which affects the expression of HDAC7 mRNA (PMID 35430440)
- [Volatile Organic Compounds co-treated with Ozone] results in increased oxidation of HDAC7 mRNA (PMID 32699268)
- [Acrolein co-treated with methacrylaldehyde co-treated with alpha-pinene co-treated with Ozone] results in increased expression of HDDC2 mRNA (PMID 32699268)
- [Air Pollutants results in increased abundance of [Acrolein co-treated with methacrylaldehyde co-treated with alpha-pinene co-treated with Ozone]] which results in increased expression of HDDC2 mRNA (PMID 32699268)
- [Volatile Organic Compounds co-treated with Ozone] results in increased expression of HDDC2 mRNA (PMID 32699268)
- [Acrolein co-treated with methacrylaldehyde co-treated with alpha-pinene co-treated with Ozone] results in increased expression of HDDC3 mRNA (PMID 32699268)
- [Air Pollutants results in increased abundance of [Acrolein co-treated with methacrylaldehyde co-treated with alpha-pinene co-treated with Ozone]] which results in increased expression of HDDC3 mRNA (PMID 32699268)
- [Volatile Organic Compounds co-treated with Ozone] results in increased expression of HDDC3 mRNA (PMID 32699268)
- [Air Pollutants results in increased abundance of Ozone] which affects the expression of HEATR1 mRNA (PMID 35430440)
- [Acrolein co-treated with methacrylaldehyde co-treated with alpha-pinene co-treated with Ozone] results in increased oxidation of HEATR5A mRNA (PMID 32699268)
- [Acrolein co-treated with methacrylaldehyde co-treated with Ozone] results in decreased expression of HEATR5A mRNA (PMID 32845096)
- [Air Pollutants results in increased abundance of [Acrolein co-treated with methacrylaldehyde co-treated with alpha-pinene co-treated with Ozone]] which results in increased oxidation of HEATR5A mRNA (PMID 32699268)
- [Volatile Organic Compounds co-treated with Ozone] results in increased oxidation of HEATR5A mRNA (PMID 32699268)
- [Air Pollutants results in increased abundance of Ozone] which affects the expression of HECA mRNA (PMID 35430440)
- [Acrolein co-treated with methacrylaldehyde co-treated with alpha-pinene co-treated with Ozone] results in increased oxidation of HECTD2 mRNA (PMID 32699268)
- [Air Pollutants results in increased abundance of [Acrolein co-treated with methacrylaldehyde co-treated with alpha-pinene co-treated with Ozone]] which results in increased oxidation of HECTD2 mRNA (PMID 32699268)
- [Volatile Organic Compounds co-treated with Ozone] results in increased oxidation of HECTD2 mRNA (PMID 32699268)
- [Acrolein co-treated with methacrylaldehyde co-treated with alpha-pinene co-treated with Ozone] results in increased oxidation of HELLS mRNA (PMID 32699268)
